Reaction: scopoletin + H2O = 2'-Hydroxyferulic acid
Not balanced or not checked.

The same reaction in each source database:
- ModelSEED: 2'-Hydroxyferulic acid = H2O + Scopoletin

Names: RXN-9270; rxn1392_r; rxn1392_m; rxn1392_x; rxn1392_c

Source identifiers: ModelSEED rxn32858, ModelSEED rxn32864, ModelSEED rxn32866, ModelSEED rxn32870
MetaNetX MNXR180222
